mono(2-ethyl-5-hydroxyhexyl) phthalate
Homo sapiens, Comparative Toxicogenomics Database, MeSH C479069

Mono(2-ethyl-5-hydroxyhexyl) phthalate affects the expression of mRNA:
- ACTB, EXOSC1, TP53I13 (PMID 38992643)
- IGF2-AS, SOCS2-AS1, TUG1 (PMID 29385630)

Mono(2-ethyl-5-hydroxyhexyl) phthalate results in increased expression of mRNA:
- GNPDA1, NDUFB7, RNR2, VCL (PMID 38992643)

Mono(2-ethyl-5-hydroxyhexyl) phthalate results in increased expression of protein:
- MMP1, MMP2 (PMID 36113809)

Mono(2-ethyl-5-hydroxyhexyl) phthalate results in decreased expression of protein:
- CRP (PMID 21349512)

Mono(2-ethyl-5-hydroxyhexyl) phthalate results in decreased expression of mRNA:
- GORASP2 (PMID 38992643)

Mono(2-ethyl-5-hydroxyhexyl) phthalate results in increased activity of protein:
- PPARA (PMID 39341470)

Mono(2-ethyl-5-hydroxyhexyl) phthalate results in decreased secretion of protein:
- SHBG (PMID 24945889)

Interactions in context:
- [mono(2-ethyl-5-hydroxyhexyl) phthalate co-treated with mono-(2-ethylhexyl)phthalate co-treated with mono(2-ethyl-5-oxohexyl)phthalate co-treated with 2-ethyl-5-carboxypentyl phthalate co-treated with mono-isobutyl phthalate co-treated with mono-benzyl phthalate co-treated with monobutyl phthalate metabolite co-treated with monoethyl phthalate co-treated with monobutyl phthalate] results in increased expression of ACTB mRNA (PMID 38992643)
- [mono(2-ethyl-5-hydroxyhexyl) phthalate co-treated with mono-isobutyl phthalate co-treated with mono-benzyl phthalate co-treated with methylparaben] results in increased expression of ACTB mRNA (PMID 38992643)
- [[Endocrine Disruptors results in increased abundance of mono(2-ethyl-5-hydroxyhexyl) phthalate] which results in increased methylation of ADAM33 intron] which results in increased expression of ADAM33 mRNA (PMID 30226539, 30226539)
- [mono(2-ethyl-5-hydroxyhexyl) phthalate co-treated with mono-(2-ethylhexyl)phthalate co-treated with mono(2-ethyl-5-oxohexyl)phthalate co-treated with 2-ethyl-5-carboxypentyl phthalate co-treated with mono-isobutyl phthalate co-treated with mono-benzyl phthalate co-treated with monoethyl phthalate co-treated with monobutyl phthalate] affects the expression of CCDC163 mRNA (PMID 37160244)
- [CYP2C19 protein results in increased metabolism of mono-(2-ethylhexyl)phthalate] which results in increased chemical synthesis of mono(2-ethyl-5-hydroxyhexyl) phthalate (PMID 22186153)
- [CYP2C9 protein polymorphism results in increased metabolism of mono-(2-ethylhexyl)phthalate] which results in increased chemical synthesis of mono(2-ethyl-5-hydroxyhexyl) phthalate (PMID 23545481)
- [CYP2C9 protein results in increased metabolism of mono-(2-ethylhexyl)phthalate] which results in increased chemical synthesis of mono(2-ethyl-5-hydroxyhexyl) phthalate (PMID 22186153)
- [CYP3A4 protein results in increased metabolism of mono-(2-ethylhexyl)phthalate] which results in increased chemical synthesis of mono(2-ethyl-5-hydroxyhexyl) phthalate (PMID 23545481)
- [mono(2-ethyl-5-hydroxyhexyl) phthalate co-treated with mono-(2-ethylhexyl)phthalate co-treated with mono(2-ethyl-5-oxohexyl)phthalate co-treated with 2-ethyl-5-carboxypentyl phthalate co-treated with mono-isobutyl phthalate co-treated with mono-benzyl phthalate co-treated with monoethyl phthalate co-treated with monobutyl phthalate] affects the expression of DCAKD mRNA (PMID 37160244)
- [mono(2-ethyl-5-hydroxyhexyl) phthalate co-treated with mono-(2-ethylhexyl)phthalate co-treated with mono(2-ethyl-5-oxohexyl)phthalate co-treated with 2-ethyl-5-carboxypentyl phthalate co-treated with mono-isobutyl phthalate co-treated with mono-benzyl phthalate co-treated with monobutyl phthalate metabolite co-treated with monoethyl phthalate co-treated with monobutyl phthalate] affects the expression of EXOSC1 mRNA (PMID 38992643)
- [mono(2-ethyl-5-hydroxyhexyl) phthalate co-treated with mono-isobutyl phthalate co-treated with mono-benzyl phthalate co-treated with methylparaben] results in decreased expression of EXOSC1 mRNA (PMID 38992643)
- [FLG gene polymorphism affects the susceptibility to Diethylhexyl Phthalate] which affects the abundance of mono(2-ethyl-5-hydroxyhexyl) phthalate (PMID 24380925)
- [mono(2-ethyl-5-hydroxyhexyl) phthalate co-treated with mono-isobutyl phthalate co-treated with mono-benzyl phthalate co-treated with methylparaben] affects the expression of GNPDA1 mRNA (PMID 38992643)
- [mono(2-ethyl-5-hydroxyhexyl) phthalate co-treated with mono-(2-ethylhexyl)phthalate co-treated with mono(2-ethyl-5-oxohexyl)phthalate co-treated with 2-ethyl-5-carboxypentyl phthalate co-treated with mono-isobutyl phthalate co-treated with mono-benzyl phthalate co-treated with monobutyl phthalate metabolite co-treated with monoethyl phthalate co-treated with monobutyl phthalate] results in decreased expression of GORASP2 mRNA (PMID 38992643)
- [mono(2-ethyl-5-hydroxyhexyl) phthalate co-treated with mono-isobutyl phthalate co-treated with mono-benzyl phthalate co-treated with methylparaben] affects the expression of GORASP2 mRNA (PMID 38992643)
- [mono(2-ethyl-5-hydroxyhexyl) phthalate co-treated with mono-(2-ethylhexyl)phthalate co-treated with mono(2-ethyl-5-oxohexyl)phthalate co-treated with 2-ethyl-5-carboxypentyl phthalate co-treated with mono-isobutyl phthalate co-treated with mono-benzyl phthalate co-treated with monoethyl phthalate co-treated with monobutyl phthalate] affects the expression of IFI6 mRNA (PMID 37160244)
- [Diethylhexyl Phthalate results in increased abundance of mono(2-ethyl-5-hydroxyhexyl) phthalate] which results in increased expression of JAK3 mRNA (PMID 37093692)
- [Diethylhexyl Phthalate results in increased abundance of mono(2-ethyl-5-hydroxyhexyl) phthalate] which affects the expression of MIRLET7C (PMID 30481674)
- [Diethylhexyl Phthalate results in increased abundance of mono(2-ethyl-5-hydroxyhexyl) phthalate] which results in increased expression of NEFL protein (PMID 37097562)
- [Diethylhexyl Phthalate results in increased abundance of mono(2-ethyl-5-hydroxyhexyl) phthalate] which results in increased expression of PAX8 mRNA (PMID 34708313)
- [mono(2-ethyl-5-hydroxyhexyl) phthalate co-treated with mono-(2-ethylhexyl)phthalate co-treated with mono(2-ethyl-5-oxohexyl)phthalate co-treated with 2-ethyl-5-carboxypentyl phthalate co-treated with mono-isobutyl phthalate co-treated with mono-benzyl phthalate co-treated with monoethyl phthalate co-treated with monobutyl phthalate] affects the expression of PFAS mRNA (PMID 37160244)
- [Endocrine Disruptors results in increased abundance of mono(2-ethyl-5-hydroxyhexyl) phthalate] which affects the methylation of PTPRJ 5' UTR (PMID 32916427)
- [mono(2-ethyl-5-hydroxyhexyl) phthalate co-treated with mono-(2-ethylhexyl)phthalate co-treated with mono(2-ethyl-5-oxohexyl)phthalate co-treated with 2-ethyl-5-carboxypentyl phthalate co-treated with mono-isobutyl phthalate co-treated with mono-benzyl phthalate co-treated with monobutyl phthalate metabolite co-treated with monoethyl phthalate co-treated with monobutyl phthalate] affects the expression of RNR2 mRNA (PMID 38992643)
- [mono(2-ethyl-5-hydroxyhexyl) phthalate co-treated with mono-isobutyl phthalate co-treated with mono-benzyl phthalate co-treated with methylparaben] affects the expression of RNR2 mRNA (PMID 38992643)
- [mono(2-ethyl-5-hydroxyhexyl) phthalate co-treated with mono-(2-ethylhexyl)phthalate co-treated with mono(2-ethyl-5-oxohexyl)phthalate co-treated with 2-ethyl-5-carboxypentyl phthalate co-treated with mono-isobutyl phthalate co-treated with mono-benzyl phthalate co-treated with monoethyl phthalate co-treated with monobutyl phthalate] affects the expression of SPRY4-AS1 mRNA (PMID 37160244)
- [Diethylhexyl Phthalate results in increased abundance of mono(2-ethyl-5-hydroxyhexyl) phthalate] which results in increased expression of STAT5B mRNA (PMID 37093692)
- [mono(2-ethyl-5-hydroxyhexyl) phthalate co-treated with mono-(2-ethylhexyl)phthalate co-treated with mono(2-ethyl-5-oxohexyl)phthalate co-treated with 2-ethyl-5-carboxypentyl phthalate co-treated with mono-isobutyl phthalate co-treated with mono-benzyl phthalate co-treated with monobutyl phthalate metabolite co-treated with monoethyl phthalate co-treated with monobutyl phthalate] results in decreased expression of TP53I13 mRNA (PMID 38992643)
- [mono(2-ethyl-5-hydroxyhexyl) phthalate co-treated with mono-isobutyl phthalate co-treated with mono-benzyl phthalate co-treated with methylparaben] results in increased expression of TP53I13 mRNA (PMID 38992643)

Effects on cell and tissue processes:
- mono(2-ethyl-5-hydroxyhexyl) phthalate affects adult walking behavior (PMID 37018009)
- [[Diethylhexyl Phthalate results in increased abundance of mono(2-ethyl-5-hydroxyhexyl) phthalate] which results in increased cellular response to oxidative stress] which results in increased abundance of 8-Hydroxy-2'-Deoxyguanosine, in Urine (PMID 38503103)
- [[Phthalic Acids results in increased abundance of mono(2-ethyl-5-hydroxyhexyl) phthalate] which results in decreased corticotropin-releasing hormone secretion] which results in decreased secretion of CRH protein, in Serum (PMID 31093596)
- mono(2-ethyl-5-hydroxyhexyl) phthalate results in decreased development of secondary male sexual characteristics, in Genitalia, Male (PMID 24945889)
- [mono(2-ethyl-5-hydroxyhexyl) phthalate affects diacylglycerol metabolic process] which affects the abundance of Diglycerides, in Plasma (PMID 35075242)
- [Phthalic Acids results in increased abundance of mono(2-ethyl-5-hydroxyhexyl) phthalate] which affects DNA methylation on cytosine within a CG sequence, in Fetal Blood (PMID 37120575)
- mono(2-ethyl-5-hydroxyhexyl) phthalate affects head development (PMID 25014249)
- [[Diethylhexyl Phthalate results in increased abundance of mono(2-ethyl-5-hydroxyhexyl) phthalate] which affects miRNA transport] which affects the expression of MIRLET7C, in Follicular Fluid, Extracellular Vesicles (PMID 30481674)
- Fatty Acids, Omega-6 affects the reaction [[Phthalic Acids results in increased abundance of mono(2-ethyl-5-hydroxyhexyl) phthalate] which results in decreased muscle contraction], in Hand (PMID 27581612)
- [Phthalic Acids results in increased abundance of mono(2-ethyl-5-hydroxyhexyl) phthalate] which results in decreased muscle contraction, in Hand (PMID 27581612)
- [Diethylhexyl Phthalate results in increased abundance of mono(2-ethyl-5-hydroxyhexyl) phthalate] which results in increased negative regulation of flagellated sperm motility, in Semen, Spermatozoa (PMID 24140385)
- [[Diethylhexyl Phthalate results in increased abundance of mono(2-ethyl-5-hydroxyhexyl) phthalate] which affects negative regulation of thyroid hormone generation] which results in decreased abundance of Thyroxine, in Serum (PMID 34708313)
- [[Diethylhexyl Phthalate results in increased abundance of mono(2-ethyl-5-hydroxyhexyl) phthalate] which affects negative regulation of thyroid hormone generation] which results in decreased secretion of and results in decreased abundance of Thyroxine, in Serum (PMID 38042133)
- mono(2-ethyl-5-hydroxyhexyl) phthalate results in decreased oocyte maturation, in Oocytes (PMID 26545148)
- [[Diethylhexyl Phthalate results in increased abundance of mono(2-ethyl-5-hydroxyhexyl) phthalate] which affects positive regulation of thyroid hormone generation] which results in increased abundance of Thyroxine, in Serum (PMID 34708313)
- [[Diethylhexyl Phthalate results in increased abundance of mono(2-ethyl-5-hydroxyhexyl) phthalate] which affects regulation of cholesterol metabolic process] which affects the abundance of Cholesterol, in Serum (PMID 37093692)
- [Diethylhexyl Phthalate results in increased abundance of mono(2-ethyl-5-hydroxyhexyl) phthalate] which affects regulation of glomerular filtration, in Kidney (PMID 32645486)
- [Diethylhexyl Phthalate results in increased abundance of mono(2-ethyl-5-hydroxyhexyl) phthalate] which affects regulation of ncRNA transcription, in Semen, Extracellular Vesicles (PMID 37003585)
- [mono(2-ethyl-5-hydroxyhexyl) phthalate affects regulation of thyroid hormone generation] which affects the abundance of Triiodothyronine, in Serum (PMID 32464474)
- mono(2-ethyl-5-hydroxyhexyl) phthalate results in decreased respiratory system process, in Lung (PMID 27852937, 30737192)
- [Diethylhexyl Phthalate results in increased abundance of mono(2-ethyl-5-hydroxyhexyl) phthalate] which results in decreased spermatogenesis, in Semen (PMID 18570050)
- [[Phthalic Acids results in increased abundance of mono(2-ethyl-5-hydroxyhexyl) phthalate] which results in increased thyroid hormone generation] which results in increased secretion of Triiodothyronine, in Serum (PMID 31093596)
